Oleoyl-ACPs (cpd27716) in ModelSEED biochemistry

formula C29H52N2O8PRS, charge -2; SMILES *[NH2+][C@@H](COP(=O)([O-])OCC(C)(C)[C@@H](O)C(=O)NCCC(=O)NCCSC(=O)CCCCCCC/C=C\CCCCCCCC)C(*)=O

Synonyms: O-(S-(9Z)-octadecenoylpantetheine-4'-phosphoryl)-L-serine residue; O-(S-oleoylpantetheine-4'-phosphoryl)-L-serine(1-) residue; O-[S-(9Z)-octadecenoylpantetheine-4'-phosphoryl]-L-serine(1-) residue; a (9Z)-octadec-9-enoyl-[acp]; an oleoyl-ACP; an oleoyl-[acp]; an oleoyl-[acyl-carrier-protein]

MetaCyc Oleoyl-ACPs; ChEBI 78783

Formed in:
- O2 + Stearoyl-[acyl-carrier protein] + Donor-H2 <=> 2 H2O + Acceptor + Oleoyl-ACPs (rxn17120, EC 1.14.19.2)
- O2 + H+ + Stearoyl-[acyl-carrier protein] + Reduced-ferredoxins <=> 2 H2O + Oleoyl-ACPs + Oxidized-ferredoxins (rxn24508, EC 1.14.19.2)
- O2 + H+ + Stearoyl-[acyl-carrier protein] + 2 Reduced-ferredoxins <=> 2 H2O + Oleoyl-ACPs + 2 Oxidized-ferredoxins (rxn40707, EC 1.14.19.2)
Consumed in:
- H2O + H+ + Oleoyl-ACPs <=> Oleate + ACP (rxn17803, EC 3.1.2.14)
- 2 H+ + Glycerol-3-phosphate + Oleoyl-ACPs <=> 1-Acyl-sn-glycerol 3-phosphate + ACP (rxn28974, EC 2.3.1.15)
- NAD + Oleoyl-ACPs <=> NADH + 3 H+ + 2E-9Z-octadeca-2-9-dienoyl-ACPs (rxn40498, EC 1.3.1.9)
- O2 + Oleoyl-ACPs + 2 Reduced-ferredoxins <=> 2 H2O + 2 Oxidized-ferredoxins + 4Z-9Z-Octadec-4-9-dienoyl-acp (rxn40638, EC 1.14.19.11)
- Malonyl-acyl-carrierprotein- + Oleoyl-ACPs <=> CO2 + ACP + 11Z-3-oxo-icos-11-enoyl-ACPs (rxn42807)
- 2 H+ + 1-octadecanoyl-sn-glycerol 3-phosphate + Oleoyl-ACPs <=> ACP + 1-stearoyl-2-oleoyl-sn-glycerol 3-phosphate (rxn43809)